Proposed mechanism suggests that ABCG8 upregulation in RT-R-MDA-MB-231 cells mediates cholesterol efflux, leading to increased cancer cell progression through the LRP6/Wnt/Beta-catenin signaling pathway in RT-R-MDA-MB-231 cells
ABCG8-mediated sterol efflux increases cancer cell progression via the LRP6/Wnt/β-catenin signaling pathway in radiotherapy-resistant MDA-MB-231 triple-negative breast cancer cells. Young Shin Ko, et al. Int J Mol Med. 2025 May;55(5). PMC11964413, F7

A proposed mechanism suggests that ABCG8 upregulation in RT-R-MDA-MB-231 cells mediates cholesterol efflux, leading to increased cancer cell progression through the LRP6/Wnt/β-catenin signaling pathway in RT-R-MDA-MB-231 cells. Induced HIF-1α in RT-R-MDA-MB-231 cells increases SREBP1 (mature form) and FASN, resulting in the production of cholesterol. Produced cholesterol is exported by ABCG8 to activate Wnt/β-catenin signaling through LRP6 receptors. Activated β-catenin can induce the expression of target genes such as PLK1 and Cyclin B1, ultimately leading to increased proliferation of cancer cells and tumor growth. ABCG8, ATP-binding cassette subfamily G member 8; EMT, epithelial-mesenchymal transition; FASN, fatty acid synthase; HIF-1α, hypoxia-inducible factor 1α; LRP6, low-density lipoprotein receptor-related protein 6; PLK1, Polo-like kinase 1; RT-R, radiotherapy-resistant; SREBP1, sterol regulatory element binding protein 1

Possible Homo sapiens genes, matched automatically to the figure's text: LRP6, CTNNB1, PLK1, FASN, ABCG8
